Resveratrol (part 6 of 38)
Homo sapiens, Comparative Toxicogenomics Database, MeSH D000077185

- [aspartyl-glutamyl-valyl-aspartal results in decreased activity of CASP3 protein] which results in decreased susceptibility to Resveratrol (PMID 9680369)
- benzoylcarbonyl-aspartyl-glutamyl-valyl-aspartyl-fluoromethyl ketone inhibits the reaction [Resveratrol results in increased cleavage of CASP3 protein] (PMID 24264887)
- [benzoylcarbonyl-aspartyl-glutamyl-valyl-aspartyl-fluoromethyl ketone results in decreased activity of CASP3 protein] which results in decreased susceptibility to Resveratrol (PMID 15827328)
- benzyloxycarbonyl-isoleucyl-glutamyl-threonyl-aspartic acid fluoromethyl ketone inhibits the reaction [[Resveratrol results in increased activity of CASP8 protein] which results in increased activity of CASP3 protein] (PMID 19423619)
- benzyloxycarbonyl-leucyl-glutamyl-histidyl-aspartic acid fluoromethyl ketone inhibits the reaction [Resveratrol results in increased cleavage of CASP3 protein] (PMID 24264887)
- benzyloxycarbonyl-valyl-alanyl-aspartic acid analog inhibits the reaction [[Resveratrol co-treated with TNFSF10 protein] results in increased cleavage of and results in increased activity of CASP3 protein] (PMID 18222423)
- benzyloxycarbonyl-valyl-alanyl-aspartic acid inhibits the reaction [[Resveratrol co-treated with Clofarabine] promotes the reaction [MCL1 mutant form results in increased activity of CASP3 protein]] (PMID 24924397)
- benzyloxycarbonyl-valyl-alanyl-aspartic acid inhibits the reaction [[Resveratrol co-treated with Clofarabine] results in increased activity of CASP3 protein] (PMID 24924397)
- Capsaicin promotes the reaction [Resveratrol results in increased activity of CASP3 protein] (PMID 19846903)
- [Clofarabine co-treated with Resveratrol] results in increased activity of CASP3 protein (PMID 25408576)
- CTSD protein affects the reaction [Resveratrol results in increased activity of CASP3 protein] (PMID 17116725)
- Erlotinib Hydrochloride promotes the reaction [Resveratrol results in increased activity of CASP3 protein] (PMID 25895606)
- MCL1 mutant form promotes the reaction [[Resveratrol co-treated with Clofarabine] results in increased cleavage of CASP3 protein] (PMID 24924397)
- MIR126 mRNA promotes the reaction [Resveratrol inhibits the reaction [Hydrogen Peroxide results in increased activity of CASP3 protein]] (PMID 24107596)
- MRK 003 affects the reaction [Resveratrol results in increased cleavage of CASP3 protein] (PMID 21743969)
- [Resveratrol co-treated with Clofarabine] promotes the reaction [MCL1 mutant form results in increased activity of CASP3 protein] (PMID 24924397)
- [Resveratrol co-treated with Clofarabine] results in increased cleavage of and results in increased activity of CASP3 protein (PMID 24924397)
- [Resveratrol co-treated with Clofarabine] results in increased expression of CASP3 protein modified form (PMID 24239893)
- [Resveratrol co-treated with Panobinostat] results in increased cleavage of CASP3 protein (PMID 22923501)
- [Resveratrol co-treated with Quercetin] results in increased cleavage of CASP3 protein (PMID 23530649)
- [Resveratrol co-treated with Raloxifene Hydrochloride] results in decreased expression of CASP3 mRNA (PMID 29705353)
- [Resveratrol co-treated with TNFSF10 protein] results in increased activity of CASP3 protein (PMID 15763656)
- [Resveratrol co-treated with TNFSF10 protein] results in increased cleavage of and results in increased activity of CASP3 protein (PMID 18222423)
- [Resveratrol co-treated with Vorinostat] results in increased cleavage of CASP3 protein (PMID 22923501)
- Resveratrol inhibits the reaction [[Arachidonic Acid co-treated with Iron] results in decreased expression of CASP3 protein] (PMID 19620254)
- Resveratrol inhibits the reaction [benzo(e)pyrene results in increased activity of CASP3 protein] (PMID 19959636)
- Resveratrol inhibits the reaction [cudraflavone B results in increased activity of CASP3 protein] (PMID 23881456)
- Resveratrol inhibits the reaction [Dopamine results in increased cleavage of and results in increased activity of CASP3 protein] (PMID 17603292)
- Resveratrol inhibits the reaction [Ethanol results in increased expression of CASP3 protein modified form] (PMID 24224909)
- Resveratrol inhibits the reaction [Fluorouracil results in decreased cleavage of CASP3 protein] (PMID 26310874)
- Resveratrol inhibits the reaction [GBA1 protein mutant form results in increased cleavage of CASP3 protein] (PMID 26027833)
- Resveratrol inhibits the reaction [Hydrogen Peroxide results in increased activity of CASP3 protein] (PMID 24107596)
- Resveratrol inhibits the reaction [Hydrogen Peroxide results in increased expression of and results in increased activity of CASP3 protein] (PMID 22358095)
- Resveratrol inhibits the reaction [IL1B protein results in increased activity of CASP3 protein] (PMID 17404069, 17959154)
- Resveratrol inhibits the reaction [Lipopolysaccharides results in increased cleavage of CASP3 protein] (PMID 17929310)
- Resveratrol inhibits the reaction [MFGE8 protein results in increased expression of CASP3 protein modified form] (PMID 21505870)
- Resveratrol inhibits the reaction [Niacinamide results in increased cleavage of CASP3 protein] (PMID 24962570)
- Resveratrol inhibits the reaction [[nickel chloride results in increased abundance of Nickel] which results in increased cleavage of CASP3 protein] (PMID 31943712)
- Resveratrol inhibits the reaction [Oxidopamine results in increased activity of CASP3 protein] (PMID 18675900, 19443200)
- Resveratrol inhibits the reaction [[Oxygen deficiency co-treated with Oxygen] results in increased cleavage of CASP3 protein] (PMID 24557422)
- Resveratrol inhibits the reaction [Rotenone results in increased cleavage of CASP3 protein] (PMID 21778691)
- Resveratrol inhibits the reaction [[SOD1 protein results in increased susceptibility to Thimerosal] which results in increased cleavage of CASP3 protein] (PMID 30503815)
- Resveratrol promotes the reaction [2,3-N-octanoylsphingosine results in increased activity of CASP3 protein] (PMID 20401667)
- Resveratrol promotes the reaction [Arsenic Trioxide results in increased expression of CASP3 protein] (PMID 26772155)
- Resveratrol promotes the reaction [Capsaicin results in increased activity of CASP3 protein] (PMID 19846903)
- Resveratrol promotes the reaction [[CASP3 protein results in increased cleavage of aspartyl-glutamyl-valyl-aspartyl-p-nitroanilide] which results in increased chemical synthesis of 4-nitroaniline] (PMID 11577002)
- Resveratrol promotes the reaction [CASP3 protein results in increased degradation of CTNNB1 protein] (PMID 26040106)
- Resveratrol promotes the reaction [Erlotinib Hydrochloride results in increased activity of CASP3 protein] (PMID 25895606)
- Resveratrol promotes the reaction [Sorafenib results in increased cleavage of CASP3 protein] (PMID 26911335)
- Resveratrol promotes the reaction [TNFSF10 protein results in increased cleavage of CASP3 protein] (PMID 17823925)
- Resveratrol promotes the reaction [Tobacco Smoke Pollution results in increased activity of CASP3 protein] (PMID 20060927)
- Resveratrol results in increased activity of and results in increased cleavage of CASP3 protein (PMID 24299158, 32621571)
- [Resveratrol results in increased activity of CASP3 protein] which affects the activity of SLC4A1 protein (PMID 20536388)
- [Resveratrol results in increased activity of CASP3 protein] which results in increased cleavage of GSN protein (PMID 19423619)
- [Resveratrol results in increased activity of CASP3 protein] which results in increased cleavage of PARP1 protein (PMID 19561642)
- [Resveratrol results in increased activity of CASP8 protein] which results in increased activity of CASP3 protein (PMID 19423619)
- Resveratrol results in increased cleavage of and results in increased activity of CASP3 protein (PMID 12902349, 16617056, 17044934)
- SB 203580 promotes the reaction [Resveratrol results in increased activity of CASP3 protein] (PMID 22644961)
- SH-6 compound promotes the reaction [Resveratrol results in increased activity of CASP3 protein] (PMID 19827268)
- sirtinol inhibits the reaction [Resveratrol results in increased activity of CASP3 protein] (PMID 20697895)
- ZBTB7A protein inhibits the reaction [Resveratrol results in increased activity of CASP3 protein] (PMID 25875864)
- CASP4 protein affects the susceptibility to Resveratrol (PMID 20198347)
- Resveratrol inhibits the reaction [[Adenosine Triphosphate co-treated with Lipopolysaccharides] results in increased expression of CASP4 mRNA] (PMID 24149798)
- Resveratrol inhibits the reaction [[Adenosine Triphosphate co-treated with Lipopolysaccharides] results in increased secretion of and results in increased activity of CASP4 protein] (PMID 24149798)
- [Plant Extracts co-treated with Resveratrol] results in increased expression of CASP6 mRNA (PMID 23557933)
- Resveratrol affects the reaction [Fluorouracil results in increased activity of CASP6 protein] (PMID 18497562)
- [Resveratrol co-treated with TNFSF10 protein] results in increased activity of CASP6 protein (PMID 15763656)
- Resveratrol promotes the reaction [CASP6 protein results in increased cleavage of LMNA protein] (PMID 16518869)
- Resveratrol results in increased cleavage of and results in increased activity of CASP6 protein (PMID 16518869)
- TP53 affects the reaction [Resveratrol affects the reaction [Fluorouracil results in increased activity of CASP6 protein]] (PMID 18497562)
- TP53 affects the reaction [Resveratrol results in increased activity of CASP6 protein] (PMID 18497562)
- TP53 protein promotes the reaction [Resveratrol promotes the reaction [CASP6 protein results in increased cleavage of LMNA protein]] (PMID 16518869)
- benzyloxycarbonyl-valyl-alanyl-aspartic acid inhibits the reaction [[Resveratrol co-treated with Clofarabine] promotes the reaction [MCL1 mutant form results in increased activity of CASP7 protein]] (PMID 24924397)
- benzyloxycarbonyl-valyl-alanyl-aspartic acid inhibits the reaction [[Resveratrol co-treated with Clofarabine] results in increased activity of CASP7 protein] (PMID 24924397)
- [Clofarabine co-treated with Resveratrol] results in increased activity of CASP7 protein (PMID 25408576)
- [Resveratrol co-treated with Clofarabine] promotes the reaction [MCL1 mutant form results in increased activity of CASP7 protein] (PMID 24924397)
- [Resveratrol co-treated with Clofarabine] results in increased activity of CASP7 protein (PMID 24924397)
- [Resveratrol co-treated with Paclitaxel] results in increased cleavage of and results in increased activity of CASP7 protein (PMID 14749477)
- Resveratrol inhibits the reaction [benzo(e)pyrene results in increased activity of CASP7 protein] (PMID 19959636)
- Resveratrol promotes the reaction [TNFSF10 protein results in increased cleavage of CASP7 protein] (PMID 17823925)
- [2,5,7,8-tetramethyl-2R-(4R,8R,12-trimethyltridecyl)chroman-6-yloxy acetic acid co-treated with methylselenic acid co-treated with Resveratrol] results in increased cleavage of CASP8 protein (PMID 18444175)
- benzyloxycarbonyl-isoleucyl-glutamyl-threonyl-aspartic acid fluoromethyl ketone inhibits the reaction [[Resveratrol results in increased activity of CASP8 protein] which results in increased activity of CASP9 protein] (PMID 19423619)
- [benzyloxycarbonyl-isoleucyl-glutamyl-threonyl-aspartic acid fluoromethyl ketone results in decreased activity of CASP8 protein] which results in decreased susceptibility to Resveratrol (PMID 19561642)
- benzyloxycarbonyl-valyl-alanyl-aspartic acid analog inhibits the reaction [[Resveratrol co-treated with TNFSF10 protein] results in increased cleavage of and results in increased activity of CASP8 protein] (PMID 18222423)
- Capsaicin promotes the reaction [Resveratrol results in decreased expression of CASP8 protein] (PMID 19846903)
- CASP8 protein affects the susceptibility to Resveratrol (PMID 22923501)
- CASP8 protein affects the susceptibility to [Resveratrol co-treated with Panobinostat] (PMID 22923501)
- CASP8 protein affects the susceptibility to [Resveratrol co-treated with Vorinostat] (PMID 22923501)
- manganese(III)-tetrakis(4-benzoic acid)porphyrin inhibits the reaction [[Resveratrol co-treated with Panobinostat] results in increased cleavage of CASP8 protein] (PMID 22923501)
- manganese(III)-tetrakis(4-benzoic acid)porphyrin inhibits the reaction [[Resveratrol co-treated with Vorinostat] results in increased cleavage of CASP8 protein] (PMID 22923501)
- Nystatin inhibits the reaction [Resveratrol affects the localization of CASP8 protein] (PMID 12902349)
- [Resveratrol co-treated with Paclitaxel] results in increased cleavage of and results in increased activity of CASP8 protein (PMID 14749477)
- [Resveratrol co-treated with Panobinostat] results in increased cleavage of CASP8 protein (PMID 22923501)
- [Resveratrol co-treated with Raloxifene Hydrochloride] results in decreased expression of CASP8 mRNA (PMID 29705353)
- [Resveratrol co-treated with SB 203580] results in increased activity of CASP8 protein (PMID 22644961)
- [Resveratrol co-treated with TNFSF10 protein] results in increased activity of CASP8 protein (PMID 15763656)
- [Resveratrol co-treated with TNFSF10 protein] results in increased cleavage of and results in increased activity of CASP8 protein (PMID 18222423)
- [Resveratrol co-treated with Vorinostat] results in increased cleavage of CASP8 protein (PMID 22923501)
- Resveratrol inhibits the reaction [Oxygen deficiency results in increased expression of CASP8 mRNA] (PMID 23452621)
- Resveratrol promotes the reaction [Capsaicin results in decreased expression of CASP8 protein] (PMID 19846903)
- Resveratrol promotes the reaction [FAS protein binds to CASP8 protein] (PMID 12902349)
- Resveratrol promotes the reaction [TNFSF10 protein results in increased cleavage of and results in increased activity of CASP8 protein] (PMID 20097879)
- Resveratrol promotes the reaction [TNFSF10 protein results in increased cleavage of CASP8 protein] (PMID 17823925)
- [Resveratrol results in increased activity of CASP8 protein] which results in increased activity of CASP9 protein (PMID 19423619)
- Resveratrol results in increased cleavage of and results in increased activity of CASP8 protein (PMID 12902349, 16617056)
- Resveratrol results in increased localization of and results in increased activity of CASP8 protein (PMID 19561642)
- [Coumestrol co-treated with Resveratrol] results in increased expression of CASP8AP2 mRNA (PMID 19167446)
- [2,5,7,8-tetramethyl-2R-(4R,8R,12-trimethyltridecyl)chroman-6-yloxy acetic acid co-treated with methylselenic acid co-treated with Resveratrol] results in increased cleavage of CASP9 protein (PMID 18444175)
- [Doxorubicin co-treated with Resveratrol] results in increased expression of CASP9 mRNA (PMID 26969377)
- manganese(III)-tetrakis(4-benzoic acid)porphyrin inhibits the reaction [Resveratrol results in increased cleavage of CASP9 protein] (PMID 22923501)
- [Resveratrol co-treated with Paclitaxel] results in increased cleavage of and results in increased activity of CASP9 protein (PMID 14749477)
- [Resveratrol co-treated with Panobinostat] results in increased cleavage of CASP9 protein (PMID 22923501)
- [Resveratrol co-treated with SB 203580] results in increased activity of CASP9 protein (PMID 22644961)
- [Resveratrol co-treated with TNFSF10 protein] results in increased activity of CASP9 protein (PMID 15763656)
- Resveratrol inhibits the reaction [benzo(e)pyrene results in increased activity of CASP9 protein] (PMID 19959636)
- Resveratrol inhibits the reaction [MFGE8 protein results in increased activity of CASP9 protein] (PMID 21505870)
- Resveratrol promotes the reaction [TNFSF10 protein results in increased cleavage of CASP9 protein] (PMID 17823925)
- Resveratrol promotes the reaction [Tobacco Smoke Pollution results in increased activity of CASP9 protein] (PMID 20060927)
- Resveratrol results in increased cleavage of and results in increased activity of CASP9 protein (PMID 12902349, 16617056, 17636462)
- sirtinol inhibits the reaction [Resveratrol results in increased activity of CASP9 protein] (PMID 20697895)
- [Plant Extracts co-treated with Resveratrol] results in decreased expression of CASR mRNA (PMID 23557933)
- dorsomorphin inhibits the reaction [Resveratrol results in increased expression of CAT protein] (PMID 25065674)
- PRKN gene mutant form inhibits the reaction [Resveratrol results in increased expression of CAT mRNA] (PMID 24582596)
- Resveratrol inhibits the reaction [Cisplatin results in decreased activity of CAT protein] (PMID 15930895)
- Resveratrol inhibits the reaction [selenium-cisplatin conjugate results in decreased activity of CAT protein] (PMID 15930895)
- Resveratrol promotes the reaction [FOXO1 protein results in increased expression of CAT mRNA] (PMID 25065674)
- [Plant Extracts co-treated with Resveratrol] results in decreased expression of CATIP mRNA (PMID 23557933)
- [Plant Extracts co-treated with Resveratrol] results in decreased expression of CATSPER4 mRNA (PMID 23557933)
- CAV1 protein affects the transport of Resveratrol (PMID 19321006)
- CAV1 protein results in increased susceptibility to Resveratrol (PMID 19321006)
- [Coumestrol co-treated with Resveratrol] results in increased expression of CAV1 mRNA (PMID 19167446)
- Resveratrol promotes the reaction [ESR1 protein binds to CAV1 protein binds to SRC protein] (PMID 18296501)
- [Resveratrol promotes the reaction [ESR1 protein binds to CAV1 protein binds to SRC protein]] which results in increased abundance of Nitric Oxide (PMID 18296501)
- [Plant Extracts co-treated with Resveratrol] results in decreased expression of CAV3 mRNA (PMID 23557933)
- [Plant Extracts co-treated with Resveratrol] results in decreased expression of CBARP mRNA (PMID 23557933)
- [Plant Extracts co-treated with Resveratrol] results in decreased expression of CBFA2T3 mRNA (PMID 23557933)
- [Coumestrol co-treated with Resveratrol] results in increased expression of CBFB mRNA (PMID 19167446)
- [Plant Extracts co-treated with Resveratrol] results in increased expression of CBFB mRNA (PMID 23557933)
- CBR1 protein binds to Resveratrol (PMID 24064738)
- Resveratrol inhibits the reaction [Oxygen deficiency results in increased expression of CBR1 mRNA] (PMID 24975222)
- Resveratrol inhibits the reaction [Oxygen deficiency results in increased expression of CBR1 protein] (PMID 24975222)
- [Resveratrol results in decreased activity of CBR1 protein] which affects the susceptibility to Doxorubicin (PMID 24064738)
- [Plant Extracts co-treated with Resveratrol] results in decreased expression of CBS mRNA (PMID 23557933)
- [Coumestrol co-treated with Resveratrol] results in increased expression of CBX5 mRNA (PMID 19167446)
- [Plant Extracts co-treated with Resveratrol] results in decreased expression of CBX6 mRNA (PMID 23557933)
- CBX7 protein inhibits the reaction [Resveratrol results in increased expression of CDKN2A protein] (PMID 32621571)
- [Plant Extracts co-treated with Resveratrol] results in decreased expression of CBX7 mRNA (PMID 23557933)
- [Plant Extracts co-treated with Resveratrol] results in decreased expression of CCDC106 mRNA (PMID 23557933)
- [Plant Extracts co-treated with Resveratrol] results in decreased expression of CCDC116 mRNA (PMID 23557933)
- [Coumestrol co-treated with Resveratrol] results in increased expression of CCDC117 mRNA (PMID 19167446)
- [Plant Extracts co-treated with Resveratrol] results in increased expression of CCDC12 mRNA (PMID 23557933)
- [Plant Extracts co-treated with Resveratrol] results in decreased expression of CCDC120 mRNA (PMID 23557933)
- [Plant Extracts co-treated with Resveratrol] results in increased expression of CCDC127 mRNA (PMID 23557933)
- [Coumestrol co-treated with Resveratrol] results in increased expression of CCDC14 mRNA (PMID 19167446)
- [Plant Extracts co-treated with Resveratrol] results in increased expression of CCDC149 mRNA (PMID 23557933)
- [Plant Extracts co-treated with Resveratrol] results in increased expression of CCDC15 mRNA (PMID 23557933)
- [Plant Extracts co-treated with Resveratrol] results in decreased expression of CCDC154 mRNA (PMID 23557933)
- [Plant Extracts co-treated with Resveratrol] results in increased expression of CCDC18 mRNA (PMID 23557933)
- [Plant Extracts co-treated with Resveratrol] results in increased expression of CCDC186 mRNA (PMID 23557933)
- [Plant Extracts co-treated with Resveratrol] results in increased expression of CCDC191 mRNA (PMID 23557933)
- [Plant Extracts co-treated with Resveratrol] results in decreased expression of CCDC27 mRNA (PMID 23557933)
- [Plant Extracts co-treated with Resveratrol] results in decreased expression of CCDC28B mRNA (PMID 23557933)
- [Plant Extracts co-treated with Resveratrol] results in increased expression of CCDC47 mRNA (PMID 23557933)
- [Plant Extracts co-treated with Resveratrol] results in increased expression of CCDC50 mRNA (PMID 23557933)
- [Plant Extracts co-treated with Resveratrol] results in decreased expression of CCDC70 mRNA (PMID 23557933)
- [Plant Extracts co-treated with Resveratrol] results in increased expression of CCDC77 mRNA (PMID 23557933)
- [Plant Extracts co-treated with Resveratrol] results in decreased expression of CCDC78 mRNA (PMID 23557933)
- [Plant Extracts co-treated with Resveratrol] results in decreased expression of CCDC85A mRNA (PMID 23557933)
- [Plant Extracts co-treated with Resveratrol] results in decreased expression of CCDC85C mRNA (PMID 23557933)
- [Plant Extracts co-treated with Resveratrol] results in increased expression of CCDC88A mRNA (PMID 23557933)
- [Plant Extracts co-treated with Resveratrol] results in increased expression of CCDC90B mRNA (PMID 23557933)
- [Plant Extracts co-treated with Resveratrol] results in decreased expression of CCDC92 mRNA (PMID 23557933)
- [Plant Extracts co-treated with Resveratrol] results in increased expression of CCDC93 mRNA (PMID 23557933)
- [Plant Extracts co-treated with Resveratrol] results in decreased expression of CCDC97 mRNA (PMID 23557933)
- Resveratrol inhibits the reaction [Benzo(a)pyrene results in increased expression of CCL1] (PMID 16679317)
- [Plant Extracts co-treated with Resveratrol] results in decreased expression of CCL11 mRNA (PMID 23557933)
- Resveratrol inhibits the reaction [IL13 protein results in increased expression of CCL11 mRNA] (PMID 22254182)
- Resveratrol inhibits the reaction [IL13 protein results in increased secretion of CCL11 protein] (PMID 22254182)
- Resveratrol inhibits the reaction [TNF protein results in increased expression of CCL11 mRNA] (PMID 22254182)
- Resveratrol inhibits the reaction [TNF protein results in increased secretion of CCL11 protein] (PMID 22254182)
- [Plant Extracts co-treated with Resveratrol] results in decreased expression of CCL17 mRNA (PMID 23557933)
- garcinol promotes the reaction [Resveratrol inhibits the reaction [TNF protein results in increased expression of CCL2 mRNA]] (PMID 22748497)
- garcinol promotes the reaction [Resveratrol results in decreased expression of CCL2 mRNA] (PMID 22748497)
- parthenolide inhibits the reaction [Resveratrol inhibits the reaction [TNF protein results in increased expression of CCL2 mRNA]] (PMID 22748497)
- parthenolide inhibits the reaction [Resveratrol results in decreased expression of CCL2 mRNA] (PMID 22748497)
- Pertussis Toxin inhibits the reaction [Resveratrol inhibits the reaction [IL1B protein results in increased expression of CCL2 mRNA]] (PMID 17191021)
- Pertussis Toxin inhibits the reaction [Resveratrol inhibits the reaction [IL1B protein results in increased secretion of CCL2 protein]] (PMID 17191021)
- [Resveratrol affects the localization of RELA protein] inhibits the reaction [Glucose results in increased expression of CCL2 mRNA] (PMID 24436987, 24513509)
- [Resveratrol affects the localization of RELA protein] inhibits the reaction [Glucose results in increased expression of CCL2 protein] (PMID 24436987, 24513509)
- Resveratrol inhibits the reaction [7-ketocholesterol results in increased expression of CCL2 protein] (PMID 24895526)
- Resveratrol inhibits the reaction [CCL2 protein affects the localization of Calcium] (PMID 16212921)
- Resveratrol inhibits the reaction [Glucose results in increased expression of CCL2 mRNA] (PMID 24436987)
- Resveratrol inhibits the reaction [Glucose results in increased expression of CCL2 protein] (PMID 24436987)
- Resveratrol inhibits the reaction [IL1B protein results in increased expression of CCL2 mRNA] (PMID 17191021, 20531350)
- Resveratrol inhibits the reaction [IL1B protein results in increased secretion of CCL2 protein] (PMID 17191021, 20531350)
- Resveratrol inhibits the reaction [lipopolysaccharide, E coli O55-B5 results in increased expression of CCL2 mRNA] (PMID 21756928)
- Resveratrol inhibits the reaction [Lipopolysaccharides results in increased expression of CCL2 mRNA] (PMID 21371465, 24584901)
- Resveratrol inhibits the reaction [Lipopolysaccharides results in increased expression of CCL2 protein] (PMID 24584901, 24707119)
- Resveratrol inhibits the reaction [lipoteichoic acid results in increased secretion of CCL2 protein] (PMID 23981542)
- Resveratrol inhibits the reaction [Oxalic Acid results in increased expression of CCL2 mRNA] (PMID 24145091)
- Resveratrol inhibits the reaction [Particulate Matter results in increased expression of CCL2 mRNA] (PMID 21652769)
- Resveratrol inhibits the reaction [PD168393 results in increased expression of CCL2 mRNA] (PMID 21967610)
- Resveratrol inhibits the reaction [TNF protein results in increased expression of CCL2 mRNA] (PMID 22748497)
- Resveratrol inhibits the reaction [TNF protein results in increased expression of CCL2 protein] (PMID 22414048)
- sirtinol inhibits the reaction [Resveratrol inhibits the reaction [IL1B protein results in increased expression of CCL2 mRNA]] (PMID 20531350)
- [Plant Extracts co-treated with Resveratrol] results in decreased expression of CCL22 mRNA (PMID 23557933)
- [Plant Extracts co-treated with Resveratrol] results in decreased expression of CCL26 mRNA (PMID 23557933)
- [Plant Extracts co-treated with Resveratrol] results in decreased expression of CCL3 mRNA (PMID 23557933)
- Resveratrol inhibits the reaction [7-ketocholesterol results in increased expression of CCL3 protein] (PMID 24895526)
- Resveratrol inhibits the reaction [CCL3 protein affects the localization of Calcium] (PMID 16212921)
- [Plant Extracts co-treated with Resveratrol] results in decreased expression of CCL3L1 mRNA (PMID 23557933)
- Resveratrol inhibits the reaction [7-ketocholesterol results in increased expression of CCL4 protein] (PMID 24895526)
- Resveratrol inhibits the reaction [7-ketocholesterol results in increased expression of CCL5 protein] (PMID 24895526)
- Resveratrol inhibits the reaction [Lipopolysaccharides results in increased expression of CCL5 protein] (PMID 24707119)
- [Plant Extracts co-treated with Resveratrol] results in decreased expression of CCN2 mRNA (PMID 23557933)
- [Coumestrol co-treated with Resveratrol] results in increased expression of CCN5 mRNA (PMID 19167446)
- [Plant Extracts co-treated with Resveratrol] results in decreased expression of CCN5 mRNA (PMID 23557933)
- [Coumestrol co-treated with Resveratrol] results in increased expression of CCNB1 mRNA (PMID 19167446)
- [Plant Extracts co-treated with Resveratrol] results in increased expression of CCNB1 mRNA (PMID 23557933)
- Resveratrol affects the activity of [CCNB1 protein co-treated with CDK1 protein] (PMID 12392819)
- [Resveratrol co-treated with Temozolomide] results in increased expression of CCNB1 protein (PMID 23522185)
- Resveratrol results in decreased activity of [CCNB1 protein binds to CDK1 protein] (PMID 17050787)
- [Coumestrol co-treated with Resveratrol] results in increased expression of CCNB2 mRNA (PMID 19167446)
- [Plant Extracts co-treated with Resveratrol] results in increased expression of CCNC mRNA (PMID 23557933)
- 2-(4-morpholinyl)-8-phenyl-4H-1-benzopyran-4-one inhibits the reaction [Resveratrol results in increased expression of CCND1 mRNA] (PMID 14750165)
- [2,5,7,8-tetramethyl-2R-(4R,8R,12-trimethyltridecyl)chroman-6-yloxy acetic acid co-treated with methylselenic acid co-treated with Resveratrol] results in decreased expression of CCND1 protein (PMID 18444175)
- acetylleucyl-leucyl-norleucinal inhibits the reaction [Resveratrol results in increased degradation of CCND1 protein] (PMID 11895924)
- [Benzo(a)pyrene co-treated with Resveratrol] results in decreased expression of CCND1 mRNA (PMID 24289642)
- [bisphenol A co-treated with Resveratrol] results in decreased expression of CCND1 mRNA (PMID 22552626)
- [Estradiol co-treated with Resveratrol] results in decreased expression of CCND1 mRNA (PMID 22552626)
- FOXO1 protein affects the reaction [Resveratrol results in decreased expression of CCND1 protein] (PMID 21179458)
- FOXO3 protein affects the reaction [Resveratrol results in decreased expression of CCND1 protein] (PMID 21179458)
- FOXO4 protein affects the reaction [Resveratrol results in decreased expression of CCND1 protein] (PMID 21179458)
- [Glucose co-treated with Resveratrol] results in decreased expression of CCND1 mRNA (PMID 24064760)
- [hexabromocyclododecane co-treated with Resveratrol] results in decreased expression of CCND1 mRNA (PMID 22552626)
- [Methoxychlor co-treated with Resveratrol] results in decreased expression of CCND1 mRNA (PMID 22552626)
- N-(2-cyclohexyloxy-4-nitrophenyl)methanesulfonamide inhibits the reaction [Resveratrol results in decreased expression of CCND1 mRNA] (PMID 29242151)
- nano-diamino-tetrac promotes the reaction [Resveratrol results in decreased expression of CCND1 mRNA] (PMID 31883986)
- [nonylphenol co-treated with Resveratrol] results in decreased expression of CCND1 mRNA (PMID 22552626)
- [octylphenol co-treated with Resveratrol] results in decreased expression of CCND1 mRNA (PMID 22552626)
